2'-N-acetylparomamine deacetylase / 2'''-acetyl-6'''-hydroxyneomycin deacetylase
KEGG ortholog K17078
Symbol: neoL
EC: 3.5.1.112, 3.5.1.113

Reactions catalysed:
  2'-N-Acetylparomamine + H2O <=> Paromamine + Acetate (R08895)
  2'''-N-Acetyl-6'''-deamino-6'''-hydroxyneomycin C + H2O <=> 6'''-Deamino-6'''-hydroxyneomycin C + Acetate (R08901)

Pathways:
  Neomycin, kanamycin and gentamicin biosynthesis (map00524)
  Biosynthesis of secondary metabolites (map01110)

Functional classification:
  Enzymes > 3. Hydrolases > 3.5  Acting on carbon-nitrogen bonds, other than peptide bonds > 3.5.1  In linear amides > 3.5.1.112  2'-N-acetylparomamine deacetylase
  Enzymes > 3. Hydrolases > 3.5  Acting on carbon-nitrogen bonds, other than peptide bonds > 3.5.1  In linear amides > 3.5.1.113  2'''-acetyl-6'''-hydroxyneomycin C deacetylase

References:
  Fan Q et al. The neomycin biosynthetic gene cluster of Streptomyces fradiae NCIMB 8233: genetic and biochemical evidence for the roles of two glycosyltransferases and a deacetylase. Org Biomol Chem 6:3306-14 (2008) doi:10.1039/b808734b
  Kudo F et al. Biosynthesis of 2-deoxystreptamine by three crucial enzymes in Streptomyces fradiae NBRC 12773. J Antibiot (Tokyo) 58:766-74 (2005) doi:10.1038/ja.2005.104
